Kinetic measurements of one enzymatic reaction
Mesocricetus auratus: 11beta-hydroxysteroid dehydrogenase (EC 1.1.1.146).
  - forward direction; rate law Michaelis-Menten; pH 7.4, 37 °C; Vmax 1.722e-09 ± 5.278e-10 mol s^-1 g^-1, Km(7alpha-Hydroxycholesterol) 4.1e-07 ± 1.08e-07 M, Vmax/Km(7alpha-Hydroxycholesterol) 0.004194 s^-1 g^-1, concentration(7alpha-Hydroxycholesterol) 5e-08 to 2.5e-06 M, concentration(NADPH) 0.0004 M
Mesocricetus auratus: 11beta-hydroxysteroid dehydrogenase (EC 1.1.1.146), HSD11B1 (Q6R0J2). Source: Rapid hepatic metabolism of 7-ketocholesterol by 11beta-hydroxysteroid dehydrogenase type 1: species-specific differences between the rat, human, and hamster enzyme (PMID 14973125).
  - forward direction; tissue liver; rate law Michaelis-Menten; pH 7.4, 37 °C; Vmax 3.889e-10 ± 8.333e-11 mol s^-1 g^-1, Km(7alpha-Hydroxycholesterol) 4.86e-07 ± 6.2e-08 M, Vmax/Km(7alpha-Hydroxycholesterol) 0.0008056 s^-1 g^-1, concentration(7alpha-Hydroxycholesterol) 5e-10 to 2.5e-06 M, concentration(NADP+) 0.0005 M
Mesocricetus auratus: 11beta-hydroxysteroid dehydrogenase (EC 1.1.1.146), HSD11B1 (Q6R0J2). Source: Purification and characterization of hamster liver microsomal 7alpha-hydroxycholesterol dehydrogenase. Similarity to type I 11beta-hydroxysteroid dehydrogenase (PMID 9632680).
  - forward direction; tissue liver; rate law Michaelis-Menten; pH 7.4, 37 °C; Vmax/Km(7alpha-Hydroxycholesterol) 1.367 ± 0.2 l g^-1 s^-1, Km(7alpha-Hydroxycholesterol) 1.9e-06 ± 5e-07 M, Vmax 2.667e-06 ± 4.167e-07 mol s^-1 g^-1, concentration(NADP+) 0.0005 M
  - forward direction; tissue liver; inhibited by Carbenoxolone
  - forward direction; tissue liver

Reaction: NADP+ + 7alpha-Hydroxycholesterol <-> H+ + NADPH + 7-Ketocholesterol (SABIO-RK)
MetaNetX Reaction: MNXR133547